RAV2 (SGD:S000002610)
Organism: Saccharomyces cerevisiae S288C
Type: Gene Ontology causal activity model

Annotated activities:
- RAV2 acts in regulation of protein-containing complex assembly [genetic interaction: PMID 11844802]
- RAV2 has no recorded molecular function [no data found: GO_REF:0000015]
- RAV2 acts in vacuolar acidification [genetic interaction: PMID 11844802]
Other statements:
- RAV2 (part of RAVE complex) [physical interaction: PMID 11283612]